FBXO44 (Homo sapiens): relations recorded in Comparative Toxicogenomics Database

FBXO44 is affected by alpha phellandrene [PMID 25075043]; benzo[a]pyrene [PMID 27901495]; cisplatin [PMID 27392435]; copper(II) sulfate [PMID 19549813]; doxorubicin [PMID 29803840]; paracetamol [PMID 22230336]; trichostatin A [PMID 28542535]; urethane [PMID 28818685]; valproic acid [PMID 29154799].